Previous studies of cylindrocyclophane biosynthesis by Bobzin and Moore
PMC6853628
